cytochrome P450 family 13
KEGG ortholog K17861
Symbol: CYP13

[Functional classification]
- KEGG Orthology (KO) > Brite Hierarchies > Protein families: metabolism > Cytochrome P450
- Cytochrome P450 > Cytochrome P450, animal type > CYP13 family

[Genes in model organisms]
- Caenorhabditis elegans (nematode): cyp-13B1, cyp-13A11, cyp-13A12, cyp-13B2, cyp-13A4, cyp-13A7, cyp-13A5, cyp-13A6, cyp-13A8, cyp-13A3, cyp-13A2, cyp-13A1, cyp-13A10

[References]
- Oliveira RP et al. Condition-adapted stress and longevity gene regulation by Caenorhabditis elegans SKN-1/Nrf. Aging Cell 8:524-41 (2009) PMID:19575768 [CYP13B1]
